glucosyl-oleandomycin (cpd24104) in ModelSEED biochemistry

formula C41H72NO17, charge 1, mass 849.0; SMILES CO[C@H]1C[C@H](O[C@H]2[C@H](C)[C@@H](O[C@@H]3O[C@H](C)C[C@H]([NH+](C)C)[C@H]3OC3O[C@H](CO)[C@@H](O)[C@H](O)[C@H]3O)[C@@H](C)C[C@@]3(CO3)C(=O)[C@H](C)[C@@H](O)[C@@H](C)[C@@H](C)OC(=O)[C@@H]2C)O[C@@H](C)[C@@H]1O; InChIKey DGXXZLIJQKOLQC-GZFACOMDSA-O

MetaCyc CPD-13949

Formed in:
- H2O [inside] + ATP [inside] + glucosyl-oleandomycin [inside] => ADP [inside] + Phosphate [inside] + H+ [inside] + glucosyl-oleandomycin [outside] (rxn18782, EC 3.6.3.-, 3.6.3.44)
- UDP-glucose + Romicil <=> UDP + H+ + glucosyl-oleandomycin (rxn23249, EC 2.4.1.-)
Consumed in:
- H2O + glucosyl-oleandomycin <=> beta-D-Glucose + Romicil (rxn23250, EC 3.2.1.-)
- H2O + glucosyl-oleandomycin => D-Glucose + Romicil (rxn48516)